Participants:
- 9alpha,11alpha-methylene thromboxane A2 [carbocyclic thromboxane A2(1−)]: CHEBI:138322; formula C21H33O4, charge -1; SMILES CCCCC[C@H](O)/C=C/[C@H]1O[C@H]2C[C@H](C2)[C@@H]1C/C=C\CCCC(=O)[O-]
- reduced [NADPH--hemoprotein reductase]: GENERIC:11964; reactive part FMNH2 (CHEBI:57618)
- O2 [dioxygen]: CHEBI:15379; formula O2, charge 0; SMILES O=O
- 18-hydroxy-9alpha,11alpha-methylene thromboxane A2 [18-hydroxycarbocyclic thromboxane A2(1−)]: CHEBI:138324; formula C21H33O5, charge -1; SMILES CCC(O)CC[C@H](O)/C=C/[C@H]1O[C@H]2C[C@H](C2)[C@@H]1C/C=C\CCCC(=O)[O-]
- oxidized [NADPH--hemoprotein reductase]: GENERIC:11965; reactive part FMN (CHEBI:58210)
- H2O [water]: CHEBI:15377; formula H2O, charge 0; SMILES O
- H(+) [hydron]: CHEBI:15378; formula H, charge 1; SMILES [H+]
Reaction SMILES (left to right): CCCCC[C@H](O)/C=C/[C@H]1O[C@H]2C[C@H](C2)[C@@H]1C/C=C\CCCC(=O)[O-].CC1=C(C)C=C2C(=C1)NC1=C(NC(=O)NC1=O)N2C[C@H](O)[C@H](O)[C@H](O)COP(=O)([O-])[O-].O=O>>CCC(O)CC[C@H](O)/C=C/[C@H]1O[C@H]2C[C@H](C2)[C@@H]1C/C=C\CCCC(=O)[O-].CC1=C(C)C=C2C(=C1)/N=C1/C(=O)[N-]C(=O)N=C1N2C[C@H](O)[C@H](O)[C@H](O)COP(=O)([O-])[O-].[H]O[H].[H+]
Status: approved, chemically balanced.

Literature: PMID:15789615

These participants make up RHEA:54744: 9alpha,11alpha-methylene thromboxane A2 + reduced [NADPH--hemoprotein reductase] + O2 = 18-hydroxy-9alpha,11alpha-methylene thromboxane A2 + oxidized [NADPH--hemoprotein reductase] + H2O + H(+)
